dimefox
Drosophila melanogaster, Comparative Toxicogenomics Database, MeSH C012920

Dimefox results in increased mutagenesis of gene:
- w (PMID 7968576)
